Phosphoglycerate kinase (gene PGK, UniProt Q8L1Z8, HMDBP13309)

Organism: Bartonella henselae str. Houston-1
EC: 2.7.2.3
Domains: PGK (PF00162)

Pathways:
Biosynthesis of amino acids (map01230); Biosynthesis of secondary metabolites (map01110); Carbon metabolism (map01200); glycolysis; Glycolysis / Gluconeogenesis (map00010); Microbial metabolism in diverse environments (map01120)

Gene Ontology:
Biological process: glycolysis
Cellular component: cytoplasm
Molecular function: phosphoglycerate kinase activity; ATP binding

References:
PMID 15210978, PMID 11983902